Caption: Model of FOXP2 function in signal transduction. (A) Schematic model of possible molecular regulatory processes within FOXP2 including the role of the region with α‐helical propensity and β‐catenin as cofactor. (B) Schematic overview of the effect of CHIR treatment on Wnt signaling pathway and FOXP2 transcriptional activity.
Paper: β‐catenin regulates FOXP2 transcriptional activity via multiple binding sites. Gesa Richter, et al. FEBS J. 2021 May;288(10):3261-3284. PMC8246981, F10
Pathway figure: B‐catenin regulates FOXP2 transcriptional activity via multiple binding sites
